MNXR120670: reaction in the MetaNetX namespace

Reaction: (4Z,7Z,10Z,13Z,16Z,19Z)-docosahexaenoyl-CoA + 2 an oxidized b-type cytochrome + 2 H2O = (7Z,10Z,13Z,16Z,19Z)-docosapentaenoyl-CoA + 2 a reduced b-type cytochrome + O2
Not balanced or not checked.
Compounds:
- (4Z,7Z,10Z,13Z,16Z,19Z)-docosahexaenoyl-CoA (MNXM1104405; chebi:74298), C43H62N7O17P3S, charge -4, SMILES CC/C=C\C/C=C\C/C=C\C/C=C\C/C=C\C/C=C\CCC(=O)SCCNC(=O)CCNC(=O)[C@H](O)C(C)(C)COP(=O)([O-])OP(=O)([O-])OC[C@H]1O[C@@H](N2C=NC3=C2N=CN=C3N)[C@H](O)[C@@H]1OP(=O)([O-])[O-]
- an oxidized b-type cytochrome (MNXM726594; metacycM:Cytochromes-B-Oxidized), C34H30FeN4O4*, charge -1, SMILES [*][Fe-]123N4C5=CC6=[N+]1C(=CC1=C(C=C)C(C)=C(C=C7C(C)=C(CCC(=O)[O-])C(=[N+]72)C=C4C(CCC(=O)[O-])=C5C)N13)C(C)=C6C=C
- H2O (WATER; mnx:WATER), H2O, charge 0, SMILES [H]O[H]
- (7Z,10Z,13Z,16Z,19Z)-docosapentaenoyl-CoA (MNXM1104511; chebi:73870), C43H64N7O17P3S, charge -4, SMILES CC/C=C\C/C=C\C/C=C\C/C=C\C/C=C\CCCCCC(=O)SCCNC(=O)CCNC(=O)[C@H](O)C(C)(C)COP(=O)([O-])OP(=O)([O-])OC[C@H]1O[C@@H](N2C=NC3=C2N=CN=C3N)[C@H](O)[C@@H]1OP(=O)([O-])[O-]
- a reduced b-type cytochrome (MNXM726611; metacycM:Cytochromes-B-Reduced), C34H30FeN4O4*, charge -2, SMILES [*][Fe-2]123N4C5=CC6=[N+]1C(=CC1=C(C=C)C(C)=C(C=C7C(C)=C(CCC(=O)[O-])C(=[N+]72)C=C4C(CCC(=O)[O-])=C5C)N13)C(C)=C6C=C
- O2 (MNXM735438; chebi:15379), O2, charge 0, SMILES O=O
EC numbers: 1.14.19

The same reaction in each source database:
- MetaCyc RXN-17119: (7Z,10Z,13Z,16Z,19Z)-docosapentaenoyl-CoA + dioxygen + 2 a ferrocytochrome b5 + 2 H+ => (4Z,7Z,10Z,13Z,16Z,19Z)-docosahexaenoyl-CoA + 2 H2O + 2 a ferricytochrome b5
